Pyruvate kinase I (pykF, PA1498); also called PK-1

Organism: Pseudomonas aeruginosa PAO1
General function: Involved in magnesium ion binding
Specific function: ATP + pyruvate = ADP + phosphoenolpyruvate

Reactions
Nucleoside triphosphate + Pyruvic acid <=> NDP + Phosphoenolpyruvic acid

Metabolites
Adenosine triphosphate; ADP; dADP; dATP; dGDP; dGTP; Guanosine diphosphate; Guanosine triphosphate; Hydrogen ion; Phosphoenolpyruvic acid; Pyruvic acid

Gene Ontology
Function: alkali metal ion binding; binding; catalytic activity; cation binding; ion binding; kinase activity; magnesium ion binding; metal ion binding; potassium ion binding; pyruvate kinase activity; transferase activity; transferase activity, transferring phosphorus-containing groups
Process: alcohol metabolic process; glucose catabolic process; glucose metabolic process; glycolysis; hexose metabolic process; metabolic process; monosaccharide metabolic process; small molecule metabolic process